A compound

Properties:
Formula: C20H27FO3
Exact mass: 334.1944
Mol weight: 334.425

This compound is 9-Fluoro-11beta,17beta-dihydroxy-16alpha-methylandrosta-1,4-dien-3-one.
KEGG compound C15092

Cross-references:
CAS: 3801-25-0
PubChem: 17396089
ChEBI: 79611
NIKKAJI: J2.792.562F
